pyridoxamine 5'-phosphate oxidase (Pyridoxine/pyridoxamine 5'-phosphate oxidase 1, chloroplastic, PPOX1, UniProt Q9LTX3)

Organism: Arabidopsis thaliana
Cofactors: Flavin Mononucleotide, Potassium
EC: 1.4.3.5; 1.1.1.65

Reactions catalysed
Pyridoxamine 5'-phosphate + Water + Oxygen => Pyridoxal 5'-phosphate + Ammonia + Hydrogen peroxide
Pyridoxine 5'-phosphate + Oxygen => Hydrogen peroxide + Pyridoxal 5'-phosphate
Pyridoxamine + Oxygen + Water => Pyridoxal + Ammonia + Hydrogen
Pyridoxine + Oxygen <=> Pyridoxal + Hydrogen peroxide

Function
Catalyzes the oxidation of either pyridoxine 5'-phosphate (PNP) or pyridoxamine 5'-phosphate (PMP) into pyridoxal 5'-phosphate (PLP). Involved in the PLP salvage pathway. Has a higher preference for PNP over PMP. May also catalyze the epimerization of the S- and R-forms of NAD(P)HX, a damaged form of NAD(P)H that is a result of enzymatic or heat-dependent hydration. This is a prerequisite for the S-specific NAD(P)H-hydrate dehydratase to allow the repair of both epimers of NAD(P)HX.